Pathway figure: IPA prediction of the interactive network between the differentially expressed genes in the blood of triple negative compared to ER/PR+ breast cancer patients.Notes: Red – genes overexpressed; Green – genes underexpressed
Paper: Baseline blood immunological profiling differentiates between Her2–breast cancer molecular subtypes: implications for immunomediated mechanisms of treatment response. Oana Tudoran, et al. Onco Targets Ther. 2015;8:3415-3423. PMC4655955, F1
Automatic matches of the figure's words to Homo sapiens gene names (unchecked): IL16, TNFSF13, CCL26, OSM, CXCL13, IFNA2

Caption: IPA prediction of the interactive network between the differentially expressed genes in the blood of triple negative compared to ER/PR+ breast cancer patients.Notes: Red – genes overexpressed; Green – genes underexpressed. Data were analyzed through the use of QIAGEN’s Ingenuity®Pathway Analysis (IPA®, QIAGEN Redwood City, www.qiagen.com/ingenuity).Abbreviations: IPA, Ingenuity Pathway Analysis; ER, estrogen; PR, progesterone.
